Ligand: CCL28
Type: peptide

Targets:
- CCR10 [CCR10] (agonist, full agonist, selective; human)
- CCR3 [CCR3] (agonist, full agonist, non-selective; human)